Complex: Vesicular SNARE complex SSO2-SEC9-SNC1
Organism: Saccharomyces cerevisiae S288C
Complex Portal accession: CPX-1369
Also called: Soluble N-ethylmaleimide-sensitive factor (NSF) attachment receptor complex
Assembly: Homotrimer

An exocytic SNARE complex required for the fusion of post-Golgi secretory vesicles with the plasma membrane and is active primarily in vegetative cells. Mediates membrane fusion through the spontaneous assembly of four complementary SNARE (soluble N-ethylmaleimide-sensitive factor attachment protein receptors) motifs. SNAREs bind to each other in-trans, that is, with SNAREs anchored in each apposed tethered membrane. The assembly process leads to a tight connection between the linked membranes and initiates membrane fusion.

Properties: When interacting sets of SNAREs are combined, the SNARE motifs spontaneously associate to form elongated coiled coils of four intertwined, parallel alpha-helices (a SNAREpin), with each helix being provided by a different SNARE motif. The centre of the bundle contains 16 stacked layers of interacting side chains. These layers are largely hydrophobic, except for a central 0 layer that contains three highly conserved glutamine (Q) residues and one highly conserved arginine (R) residue. SNARE motifs are classified into Qa-, Qb-, Qc- and R-SNAREs and the hetero-oligomeric SNARE complexes that drive membrane fusion require that each parallel four-helix bundles is invariant and contains one each of the Qa-, Qb-, Qc- and R-SNAREs. SEC9 provides both Qb and Qc SNAREpin from its N- and C-terminal SNARE domain respectively. By homology to SSO1,SSO2 contains an autoinhibitory domain that can prevent premature binary SSO2-SEC9 complex assembly.

Gene Ontology: plasma membrane (GO:0005886); Golgi membrane (GO:0000139); intracellular protein transport (GO:0006886); vesicle fusion (GO:0006906); SNARE complex (GO:0031201); Golgi to plasma membrane transport (GO:0006893); Golgi vesicle fusion to target membrane (GO:0048210); vesicle fusion to plasma membrane (GO:0099500)

Components:
- SNC1 (Synaptobrevin homolog 1, UniProt P31109), 1 copy
- SSO2 (Protein SSO2, UniProt P39926), 1 copy
- SEC9 (Protein transport protein SEC9, UniProt P40357), 1 copy

Evidence: biological system reconstruction evidence based on paralogy evidence used in manual assertion (ECO:0005546)
References: PMID 28112172, PMID 20521906, PMID 17090679, PMID 19502581, PMID 16912714, PMID 24119662